ARID4A: pathway-derived functional interactions
Reactome functional interaction network. Organism: Homo sapiens.

ARID4A is acted on by [expression control] FOS, IRF3, NFYA, NFYB, SP1.
ARID4A is functionally linked, without direction, to [same complex, same reaction] ARID4B, BRMS1, HDAC1, HDAC2, RBBP4, RBBP7, SAP18, SAP30, SAP30L, SUDS3.
ARID4A is functionally linked, without direction, to [same reaction] CHD3, CHD4, HMG20B, KDM1A, MBD3, MTA1, MTA2, MTA3, PHF21A, RCOR1, REST.